Ortholog: alpha-aminoadipate/glutamate carrier protein LysW
KEGG ortholog K05826
Symbol: lysW, argW

## Modules
* Lysine biosynthesis, mediated by LysW, 2-aminoadipate => lysine (M00031)
* Ornithine biosynthesis, mediated by LysW, glutamate => ornithine (M00763)

## References
* Horie A et al. Discovery of proteinaceous N-modification in lysine biosynthesis of Thermus thermophilus. Nat Chem Biol 5:673-9 (2009) doi:10.1038/nchembio.198
* Ouchi T et al. Lysine and arginine biosyntheses mediated by a common carrier protein in Sulfolobus. Nat Chem Biol 9:277-83 (2013) doi:10.1038/nchembio.1200
